Pathway figure: Pathway of formation and catabolism of HDL particles
Paper: THE EFFECT OF HEPATIC LIPASE ON CORONARY ARTERY DISEASE IN HUMANS IS INFLUENCED BY THE UNDERLYING LIPOPROTEIN PHENOTYPE. JOHN D. BRUNZELL, et al. Biochim Biophys Acta. ;1821(3):365-372. PMC3288605, F2
Candidate Homo sapiens genes, from OCR of the figure and alias matching: ABCA1, PLTP, LPL, LCAT, CETP

Caption: Pathway of formation and catabolism of HDL particles. ABC AI provides unesterified cholesterol and phospholipid to AI-phospholipid containing prebeta HDL. In humans PLTP may contribute up to 50% of the unesterified cholesterol and phospholipid for generation of HDL particles. These lipids are transferred from the redundant surface of triglyceride-rich lipoproteins following the action of LPL to decrease the core of these particles. LCAT esterifies cholesterol to cholesteryl ester to develop HDL3 and then HDL2 particles. Catabolism of HDL2 involves HL, CETP, SRB1 and an interaction with apoB containing particles. Modified from [].
